Certain lipids, particularly ceramides, can act as signaling molecules that stimulate pathways promoting neurodegeneration
The Influence of Schwann Cell Metabolism and Dysfunction on Axon Maintenance. Rose Follis, et al. Glia. 2025 Jul 25;73(12). PMC12541898, F5

Certain lipids, particularly ceramides, can act as signaling molecules that stimulate pathways promoting neurodegeneration. As ceramides accumulate, they can stimulate inflammatory pathways, such as NF‐κB, the stress kinase JNK, which can activate caspases, and damage mitochondria, leading to the production of reactive oxygen species (ROS) and the release of cytochrome C, further activating caspases. These pathways all ultimately promote axon degeneration
